Identification, Characteristics and Function of Phosphoglucomutase (PGM) in the Agar Biosynthesis and Carbon Flux in the Agarophyte Gracilariopsis lemaneiformis (Rhodophyta)
Identification, Characteristics and Function of Phosphoglucomutase (PGM) in the Agar Biosynthesis and Carbon Flux in the Agarophyte Gracilariopsis lemaneiformis (Rhodophyta). Qionglin Chen, et al. Mar Drugs. 2022 Jul;20(7):442. PMC9319447, F6

Changes of the identified metabolites in agar biosynthesis and carbon pathways in Gracilariopsis lemaneiformis. Abbreviations: FC, fold change of PGM inhibitor treatment (IT) compared to control treatment (CK); PPP, pentose phosphate pathway; EMP, Embden–Meyerhof–Parnas pathway; CC, Calvin cycle; TCA cycle, tricarboxylic acid cycle.
